Pathway figure: Identification of differentially expressed genes in mouse paraspinal muscle in response to microgravity
Paper: Identification of differentially expressed genes in mouse paraspinal muscle in response to microgravity. Yongjin Li, et al. Front Endocrinol (Lausanne). 2022;13:1020743. PMC9611771, F3
Candidate Homo sapiens genes, from OCR of the figure and alias matching: TH, BAD, SON, LAT, APP, PLEC, GAL, DES

Caption: Kyoto Encyclopedia of Genes and Genomes (KEGG) pathway enrichment analysis. (A) The 23 overlapping differentially expressed genes (DEGs) between the BG–BF group and the FC–BF group were selected using Venn analysis. (B, C) KEGG pathway enrichment analysis of the 23 DEGs. (D) KEGG analysis of the HIF signaling pathway. (E) KEGG analysis of the p53 signaling pathway. (F) KEGG analysis of the JAK-STAT signaling pathway. (G) KEGG analysis of the FOXO signaling pathway.
